EC 1.14.16.4: tryptophan 5-monooxygenase (BRENDA) (part 5 of 8)
Reaction: L-tryptophan + tetrahydrobiopterin + O2 = 5-hydroxy-L-tryptophan + 4a-hydroxytetrahydrobiopterin
Ki in Mus musculus: 0.026 mM for L-4-chlorophenylalanine [Nakata 1982a]; 0.007 mM for dopamine (vs. (6R)-L-erythro-5,6,7,8-tetrahydrobiopterin, component with high affinity) [Naoi 1994]; 0.0162 mM for L-tyrosine (vs. (6R)-L-erythro-5,6,7,8-tetrahydrobiopterin, component with high affinity) [Naoi 1994]; 0.017 mM for L-Dopa (vs. L-tryptophan) [Naoi 1994]; 0.0185 mM for L-tyrosine (vs. L-tryptophan) [Naoi 1994]; 0.0393 mM for dopamine (vs. (6R)-L-erythro-5,6,7,8-tetrahydrobiopterin, component with low affinity) [Naoi 1994]; 0.0761 mM for D-Dopa (vs. L-tryptophan) [Naoi 1994]; 0.0803 mM for L-Dopa (vs. (6R)-L-erythro-5,6,7,8-tetrahydrobiopterin, component with high affinity) [Naoi 1994]; 0.0887 mM for L-Dopa (vs. (6R)-L-erythro-5,6,7,8-tetrahydrobiopterin, component with low affinity) [Naoi 1994]; 0.0943 mM for dopamine (vs. L-tryptophan) [Naoi 1994]; 0.202 mM for D-Dopa (vs. (6R)-L-erythro-5,6,7,8-tetrahydrobiopterin, component with low affinity) [Naoi 1994]; 0.306 mM for L-tyrosine (vs. (6R)-L-erythro-5,6,7,8-tetrahydrobiopterin, component with low affinity) [Naoi 1994]; 0.609 mM for D-Dopa (vs. (6R)-L-erythro-5,6,7,8-tetrahydrobiopterin, component with high affinity) [Naoi 1994]
IC50 in Mus musculus: 0.000013 mM for 4-(5-[[(1-hydroxynaphthalen-2-yl)methyl]amino]pyrazin-2-yl)-L-phenylalanine [Shi 2008]; 0.000024 mM for 4-[4-amino-6-[2,2,2-trifluoro-1-(2-furan-2-ylphenyl)ethoxy]-1,3,5-triazin-2-yl]-L-phenylalanine [Shi 2008]; 0.000026 mM for 4-(4-amino-6-[[(1R)-1-naphthalen-2-ylethyl]amino]-1,3,5-triazin-2-yl)-L-phenylalanine [Shi 2008]; 0.000029 mM for 4-[4-amino-6-(2,2,2-trifluoro-1-[2-[3-(trifluoromethyl)-1H-pyrazol-1-yl]phenyl]ethoxy)-1,3,5-triazin-2-yl]-L-phenylalanine [Shi 2008]; 0.000031 mM for 4-(5-[[(9-ethyl-9H-carbazol-3-yl)methyl]amino]pyrazin-2-yl)-L-phenylalanine [Shi 2008]; 0.000032 mM for 4-(4-amino-6-[[(1R)-1-naphthalen-2-ylethyl]amino]-1,3,5-triazin-2-yl)-L-phenylalanine [Shi 2008]; 0.00004 mM for 4-(5-[[(2'-methylbiphenyl-2-yl)methyl]amino]pyrazin-2-yl)-L-phenylalanine [Shi 2008]; 0.000044 mM for 4-[5-[(biphenyl-4-ylmethyl)amino]pyrazin-2-yl]-L-phenylalanine [Shi 2008]; 0.000045 mM for 4-(5-[[3-(cyclopentyloxy)-4-methoxybenzyl]amino]pyrazin-2-yl)-L-phenylalanine [Shi 2008]; 0.000046 mM for 4-(5-[[(1-hydroxy-1,2,3,4-tetrahydronaphthalen-2-yl)methyl]amino]pyrazin-2-yl)-L-phenylalanine [Shi 2008]; 0.000054 mM for 4-[4-amino-6-[2,2,2-trifluoro-1-(5-furan-2-ylthiophen-2-yl)ethoxy]-1,3,5-triazin-2-yl]-L-phenylalanine [Shi 2008]; 0.000069 mM for 4-[5-[(3,4-dimethoxybenzyl)amino]pyrazin-2-yl]-L-phenylalanine [Shi 2008]; 0.00007 mM for 4-[4-amino-6-[2,2,2-trifluoro-1-(3'-methylbiphenyl-2-yl)ethoxy]-1,3,5-triazin-2-yl]-L-phenylalanine [Shi 2008]; 0.00011 mM for 4-[5-[(4-cyanobenzyl)amino]pyrazin-2-yl]-L-phenylalanine [Shi 2008]; 0.00018 mM for 4-[4-amino-6-(2,2,2-trifluoro-1-naphthalen-2-ylethoxy)-1,3,5-triazin-2-yl]-L-phenylalanine [Shi 2008]; 0.00019 mM for 4-[5-[(quinolin-3-ylmethyl)amino]pyrazin-2-yl]-L-phenylalanine [Shi 2008]; 0.0002 mM for 4-(4-amino-6-[[(1R)-1-naphthalen-2-ylethyl]amino]-1,3,5-triazin-2-yl)-2-fluorophenylalanine [Shi 2008]; 0.00024 mM for 4-[5-[(cyclohexylmethyl)amino]pyrazin-2-yl]-L-phenylalanine [Shi 2008]; 0.00038 mM for 4-[4-amino-6-(1-naphthalen-2-ylethoxy)-1,3,5-triazin-2-yl]-L-phenylalanine [Shi 2008]; 0.00077 mM for 3-[1-(4-amino-6-[[(1R)-1-naphthalen-2-ylethyl]amino]-1,3,5-triazin-2-yl)piperidin-4-yl]alanine [Shi 2008]; 0.00089 mM for 3-[5-(4-amino-6-[[(1R)-1-naphthalen-2-ylethyl]amino]-1,3,5-triazin-2-yl)pyridin-2-yl]alanine [Shi 2008]; 0.00096 mM for 4-[5-[(furan-3-ylmethyl)amino]pyrazin-2-yl]-L-phenylalanine [Shi 2008]; 0.00377 mM for 3-amino-3-[4-(4-amino-6-[[(1R)-1-naphthalen-2-ylethyl]amino]-1,3,5-triazin-2-yl)phenyl]propanoic acid [Shi 2008]
IC50 in Mus musculus: 0.00615 mM for 4-[5-[(pyridin-3-ylmethyl)amino]pyrazin-2-yl]-L-phenylalanine [Shi 2008]; 0.011 mM for 3-(4-amino-6-[[(1R)-1-naphthalen-2-ylethyl]amino]-1,3,5-triazin-2-yl)phenylalanine [Shi 2008]; 0.0111 mM for 4-(4-amino-6-[[(1R)-1-naphthalen-2-ylethyl]amino]-1,3,5-triazin-2-yl)-a-methylphenylalanine [Shi 2008]; 0.0126 mM for 3-[3-(4-amino-6-[[(1R)-1-naphthalen-2-ylethyl]amino]-1,3,5-triazin-2-yl)-1H-pyrazol-1-yl]alanine [Shi 2008]; 0.03 mM for 4-ethynylphenylalanine [Shi 2008]; 0.092 mM for 4-Chlorophenylalanine [Shi 2008]
KM in Mus musculus: 0.031-0.033 mM for L-tryptophan (activated enzyme in desalted extracts) [Hasegawa 1987]; 0.294 mM for tetrahydrobiopterin (activated enzyme in desalted extracts) [Hasegawa 1987]; 0.045 mM for L-tryptophan (cofactor 2-amino-4-hydroxy-6-methyltetrahydropteridine) [Fujisawa 1987b, Nakata 1982a]; 0.055 mM for 2-amino-4-hydroxy-6-methyltetrahydropteridine (substrate L-tryptophan) [Fujisawa 1987b, Nakata 1982a]; 0.1 mM for L-phenylalanine (cofactor 2-amino-4-hydroxy-6-methyltetrahydropteridine) [Fujisawa 1987b, Nakata 1982a]; 0.00873 mM for L-tryptophan [Naoi 1994]; 0.0344 mM for (6R)-L-erythro-5,6,7,8-tetrahydrobiopterin (biphasic kinetic, low Km value) [Naoi 1994]; 0.796 mM for (6R)-L-erythro-5,6,7,8-tetrahydrobiopterin (biphasic kinetic, high Km value) [Naoi 1994]; 0.0752 mM for 2-amino-4-hydroxy-6-methyltetrahydropteridine [Park 1994]; 0.355 mM for L-tryptophan [Park 1994]
Specific activity in Mus musculus: 5.28 µmol/min/mg (purified from mastocytoma cells) [Fujisawa 1987b, Nakata 1982a]; 0.434 µmol/min/mg (recombinant enzyme, activity in cell extracts) [Park 1994]; 5.28 µmol/min/mg [Park 1994]; enzyme activity decreases in 4-, 8-, and 12-week-old mice expressing exon 1 of human huntingtin gene by 62, 61 and 86% respectively compared to control animals [Yohrling 2002]; 5 µmol/min/mg [Hasegawa 2005]; 5-HT synthesis rates and tissue contents in normoxic mice harboring the C1473G polymorphism of the Tph2 gene, overview [Izikki 2007]; determination of extracellular 4-hydroxytryptamine [Calcagno 2007]; activities of genetic variants of TPH2 in strains C57BL/6 and CC57BR, and in F2 hybrids of these strains, the C7C genotype shows 2fold higher activity compared to the G/G genotype of the C1473G polymorphism, overview [Kulikov 2007]
Function in Mus musculus: metabolism rate-limiting enzyme in the serotonin biosynthesis [Kuhn 2011]; malfunction (enzyme-deficient mice have elevated serum tryptophan levels, a normal mast cell compartment and enhanced signaling of mammalian target of rapamycin. Enzyme deficiency exacerbates experimental autoimmune encephalomyelitis) [Nowak 2012]; physiological function (the enzyme is a potent regulator of immunity regulating immune tolerance and inflammation. The enzyme is essential for the generation of protective T cellmediated antitumor immunity) [Nowak 2012]
Expression in Mus musculus: up-regulated (imipramine increases dorsal raphe TPH2 gene expression in a glucocorticoid-dependent manner, increases are due to relief of inhibitory glucocorticoid signaling) [Heydendael 2009]; down-regulated (enzyme expression is inhibited by a Jak2 inhibitor and partially inhibited by MEK1/2 inhibitor U0126 or PI3K inhibitor LY-294002) [Iida 2015]; up-regulated (enzyme expression is induced by prolactin) [Iida 2015]
Localisation in Mus musculus: cytosol [Iida 2015]
Source tissue in Mus musculus: mastocytoma cell [Hasegawa 1987, Fujisawa 1987b, Nakata 1982a, Nakamura 2007]; brain TPH2, exclusively in brain [Walther 2003b]; brain [Zhang 2004, Zhang 2006, Shi 2008, Liu 2008, Kuhn 2011]; brain (the selective serotonin reuptake inhibitor citalopram has no effect in mice strain that exhibit a reduced 5-hydroxy-L-tryptophan synthesis due to a mutatation in the tryptophan hydroxylase 2) [Cervo 2005]; blood [Izikki 2007]; forebrain [Izikki 2007]; gut [Izikki 2007]; lung [Izikki 2007]; tissue distribution and expression levels of TPH2 and TPH1 in normoxic and hypoxic wild-type and mutant mice, overview [Izikki 2007]; brain stem [Niimi 2008]; expression pattern of tryptophan hydroxylase in senescence-accelerated prone mouse 6, overview [Niimi 2008]; central nervous system [Shi 2008]; TPH1 is primarily expressed in the pineal gland and non-neuronal tissues, such as enterochromaffin cells of the gastrointestinal tract. TPH2, the dominant isozyme in the brain, is expressed exclusively in neuronal cells, such as dorsal raphe or myenteric plexus cells [Shi 2008]; pineal gland [Shi 2008]; brain (prefrontal cortex and dorsal hippocampus) [Calcagno 2007]; gastrointestinal tract [Liu 2008]; brain temporal expression pattern of TPH1 [Nakamura 2007]; brain temporal expression pattern of TPH2 [Nakamura 2007]; neuron [Nakamura 2007]; brain (in raphe nuclei, in lateral hypothalamic nuclei and in pineal body) [Clark 2008]; frontal cortex [Clark 2008]; hypothalamus [Clark 2008]; analysis of TPH2 expression in brain tissues, overview [Clark 2008]; brain (TPH2) [Kulikov 2007]; intestine [Jin 2009]; dorsal raphe [Heydendael 2009]; mast cell [Nowak 2012]; skin [Nowak 2012]; placenta [Laurent 2017]; MIN-6 cell [Iida 2015]; pancreatic islet cell [Iida 2015]
Post-translational modification in Mus musculus: phosphoprotein (tryptophan hydroxylase becomes phosphorylated at Ser58 in brain stem of 1-month-old SAMP6) [Niimi 2008]
Variants in Mus musculus: C1473G (naturally occuring polymorphism of gene Tph2, C57Bl/6 and 129X1/SvJ mice are homozygous for the 1473C allele, whereas DBA/2 and BALB/cJ mice are homozygous for the 1473G allele, comparison of pulmonary hypertension and vascular remodeling of haplotypes, overview) [Izikki 2007]; construction of Tph1 knockout mutant mice, distal pulmonary vessel muscularization is less marked in Tph1-/- than in wild-type mice [Izikki 2007]; G1473C (naturally occuring polymorphism, citalopram raises basal extracellular serotonin levels in DBA/2J, DBA/2N and BALB/c mice carrying the 1473G allele, but not in C57BL/6J and C57BL/6N mice carrying the 1473C allele, overview) [Calcagno 2007]; generation of Tph1 homozygous null mice from a 129S5/SvEvBrd and C57BL/6J hybrid background [Liu 2008]; mice deficient in TPH1 and serotonin exhibit a reduced risk of thrombosis and thromboembolism, development of antithrombotic hammerhead miniribozymes with site-specific cleavage activity against short synthetic Tph1 RNA substrates targeting peripheral tryptophan hydroxylase, method development and evaluation, overview [Peter 2007]; P447R (the C1473G naturally occuring polymorphism in gene tph2 is the main factor mediating the genetically defined variability of tryptophan hydroxylase-2 activity in the mouse brain, phenotypes, overview) [Kulikov 2007]; C110S/C112S all cysteine residues of the regulatory domain mutated [Kuhn 2011]; C110S/C112S/C162S/C234S/C248S/C296S six N-terminal-most cysteines mutated [Kuhn 2011]; C110S/C112S/C162S/C234S/C248S/C296S/C315S/C355S/C365S/C394S/C404S/C408S/C476S all 13 cysteine residues mutated [Kuhn 2011]; C110S/C162S/C234S/C248S/C296S/C355S/C365S/C394S/C404S/C408S/C476S mutant protein containing a single cysteine residue within the regulatory domain (Cys112) and within the catalytic core domain (Cys315) [Kuhn 2011]; C162S/C234S/C248S/C296S/C315S/C355S/C365S/C394S/C404S/C408S/C476S all cysteine residues of the catalytic core domain mutated [Kuhn 2011]; C315S/C355S/C365S/C394S/C404S/C408S/C476S seven C-terminal-most cysteines mutated [Kuhn 2011]; C476S residue of the tetramerization domain [Kuhn 2011]; DELTA-C-terminal 24 residues removed tetramerization domain [Kuhn 2011]; DELTA1-40 simulates tyrosine hydroxylase 1 [Kuhn 2011]
Subunits in Mus musculus: tetramer (4 * 53000, enzyme from mastocytoma cells, SDS-PAGE) [Fujisawa 1987b, Nakata 1982a]; x * 47000, recombinant enzyme, SDS-PAGE [Clark 2008]; homotetramer 4 * 56000, SDS-PAGE [Kuhn 2011]
Molecular weight in Mus musculus: 53000 Da (4 * 53000, enzyme from mastocytoma cells, SDS-PAGE) [Fujisawa 1987b, Nakata 1982a]; 270000 Da (enzyme from mastocytoma cells, gel filtration) [Fujisawa 1987b, Nakata 1982a]; 280000 Da (enzyme from mastocytoma cells, gradient PAGE) [Fujisawa 1987b, Nakata 1982a]; 47000 Da (x * 47000, recombinant enzyme, SDS-PAGE) [Clark 2008]; 56000 4 * 56000, SDS-PAGE [Kuhn 2011]
pH optimum in Mus musculus: 7.2 [Nakata 1982a]; 7.5 (assay at) [Peter 2007]
pH range in Mus musculus: 6-8.7 (about 50% activity at pH 6.0 and 8.7) [Nakata 1982a]
Temperature optimum in Mus musculus: 30 °C (assay at) [Peter 2007]
Thermal stability in Mus musculus: 4 °C (complete loss of activity in absence of stabilizing agents after 20 h) [Fujisawa 1987b, Nakata 1982a]
Stability in Mus musculus: catalase at a concentration of more than 1 mg/ml is required for stability during reaction at aerobic conditiones [Hasegawa 1987]; EDTA: 0.05 mM stabilizes [Fujisawa 1987b]; ethylene glycol, 50%, stabilizes [Fujisawa 1987b, Nakata 1982a]; NaCl: 1 M, in addition to other stabilizing agents brings a great improvement in stabilization [Fujisawa 1987b, Nakata 1982a]; Tween 20: 0.06% stabilizes [Fujisawa 1987b]; EDTA stabilizes [Nakata 1982a]; Tween 20 stabilizes [Nakata 1982a]
Storage in Mus musculus: -80°C, 1 month, 30% loss of activity [Fujisawa 1987b]; 4°C, 0.06% Tween 20, 0.05 mM EDTA, 50% ethylene glycol, 1 M NaCl, 5 days, no loss of activity [Fujisawa 1987b]; -20°C, 10% glycerol, 0.05 mM EDTA, 0.06% Tween 20, 28 d, 69% loss of activity [Park 1994]; 4°C, 10% glycerol, 0.05 mM EDTA, 0.06% Tween 20, 28 d, 34% loss of activity [Park 1994]
Cloning in Mus musculus: expression in Escherichia coli [Park 1994]; genes Tph1 and Tph2, expression analysis in wild-type and mutant mice, overview [Izikki 2007]; expression of isozymes TPH1 and TPH2 in Escherichia coli [Liu 2008]; secondary structure of TPH1 RNA, overview [Peter 2007]; isozyme TPH1, DNA and amino acid sequence determination and analysis, tissue-specific and developmental expression analysis, expression of His6-tagged TPH1 in COS7 cells [Nakamura 2007]; isozyme TPH2, DNA and amino acid sequence determination and analysis, tissue-specific and developmental expression analysis, expression of His6-tagged TPH2 in COS7 cells [Nakamura 2007]; expression of TPH2 in COS cells [Clark 2008]; into pT vector and linearized with Nco I prior to antisense transcription with SP6 [Heydendael 2009]; glutathione S-transferase-fusion protein expressed in Escherichia coli, expressed in HEK293-cell, eGFP-fusion protein expressed in HEK293-cell [Kuhn 2011]
Purification in Mus musculus: 2-amino-4-hydroxy-6,7-dimethyltetrahydropteridine-agarose [Fujisawa 1987b]; one chromatography step, 98% homogeneity [Hasegawa 2005]; recombinant isozymes TPH1 and TPH2 from Escherichia coli by pterin affinity chromatography [Liu 2008]; purified and cleaved from its fusion tag [Kuhn 2011]
Application in Mus musculus: drug development (substituted 3-(4-(1,3,5-triazin-2-yl)-phenyl)-2-aminopropanoic acids as novel TPH1 inhibitors may provide novel treatments for gastrointestinal disorders associated with dysregulation of the serotonergic system, such as chemotherapy-induced emesis and irritable bowel syndrome) [Jin 2009]
Names used in Mus musculus: TPH2 [Walther 2003b, Zhang 2006, Cervo 2005, Izikki 2007, Shi 2008, Calcagno 2007, Liu 2008, Nakamura 2007, Clark 2008, Kulikov 2007, Heydendael 2009]; tryptophan hydroxylase-2 [Zhang 2004, Calcagno 2007, Clark 2008, Kulikov 2007]; TPH1 [Hasegawa 2005, Shi 2008, Liu 2008, Peter 2007, Nakamura 2007, Jin 2009, Iida 2015]; tryptophan 5-monooxygenase [Hasegawa 2005]; tryptophan hydroxylase [Hasegawa 2005, Niimi 2008, Shi 2008, Liu 2008, Nakamura 2007, Laurent 2017, Iida 2015]; tryptophan hydroxylase 2 [Zhang 2006, Cervo 2005, Izikki 2007, Kuhn 2011, Matthes 2010]; TPH [Niimi 2008, Peter 2007, Nakamura 2007]; peripheral tryptophan hydroxylase [Peter 2007]; tryptophan hydroxylase type I [Jin 2009]; tryptophan hydroxylase isoform2 [Heydendael 2009]; tryptophan hydroxylase 1 [Matthes 2010]; TPH-1 [Nowak 2012]; tryptophan hydroxylase-1 [Nowak 2012]; TPH1 isoform [Laurent 2017]; TPH2 isoform [Laurent 2017]
KM (mM) in Mus musculus: kinetic mechanism of isozyme TPH1 [Nakamura 2007]; kinetic mechanism of isozyme TPH2 [Nakamura 2007]; 0.0075 L-tryptophan TPH1, with 0.004 mM tetrahydrobiopterin [Nakamura 2007]; 0.0166 L-tryptophan TPH1, with 0.4 mM tetrahydrobiopterin [Nakamura 2007]; 0.0192 L-tryptophan TPH2, with 0.004-0.4 mM tetrahydrobiopterin [Nakamura 2007]

Protein in Rattus norvegicus: studied in [Kaufman 1987, Koizumi 1984, Fujisawa 1987a, Nakata 1981, Nakata 1982b, Cash 1985, Joh 1975, Park 1994, Khan 2004, Herrera 2005, Zhang 2006, Hong 2007, Lenicov 2007, Bonkale 2008, Goldberg 2016a]; Tph2 (Q8CGU9) [Scheuch 2007]; Tph2 (Q8CGU9) (gene TPH2) [Malek 2007, Patel 2007]; male sprague-dawley rats [Rhim 2007]; male Wistar rats [Barbosa 2008, Xu 2008, Saitoh 2007]; Tph2 (Q8CGU9) (female Spargue-Dawley rats) [Clark 2008]; Tph2 (Q8CGU9) (male Wistar rats) [Shishkina 2007]
Natural substrates and products in Rattus norvegicus: L-tryptophan + tetrahydropteridine + O2 -> 5-hydroxy-L-tryptophan + dihydropteridine + H2O (enzyme catalyzes the rate-limiting step in biosynthesis of putative neurotransmitter 5-hydroxytryptamine, serotonin) [Kaufman 1987, Fujisawa 1987a, Joh 1975]; L-tryptophan + tetrahydropteridine + O2 -> 5-hydroxy-L-tryptophan + dihydropteridine + H2O (rate-limiting enzyme in synthesis of 5-hydroxy-L-tryptophan) [Khan 2004]; L-tryptophan + (6R)-L-erythro-5,6,7,8-tetrahydrobiopterin + O2 -> 5-hydroxy-L-tryptophan + 4a-hydroxytetrahydrobiopterin [Zhang 2006]; L-tryptophan + tetrahydrobiopterin + O2 -> 5-hydroxy-L-tryptophan + 4a-hydroxytetrahydrobiopterin (TPH2 is the rate-limiting enzyme in brain serotonin/5-hydroxytryptamine biosynthesis) [Scheuch 2007]; L-tryptophan + tetrahydrobiopterin + O2 -> 5-hydroxy-L-tryptophan + 4a-hydroxytetrahydrobiopterin (TPH is rate-limiting in serotonin biosynthesis) [Malek 2007]; the enzyme expression in brain is correlated to glucocorticoid fluctuations, e.g. corticosterone, overview [Malek 2007]; L-tryptophan + tetrahydrobiopterin + O2 -> 5-hydroxy-L-tryptophan + 4a-hydroxytetrahydrobiopterin (TPH2 is the rate-limiting enzyme in raphe serotonin biosynthesis) [Patel 2007]; TPH2 expression is part of the developmental program regulated by REST, i.e. the RE-1 silencer of transcription, REST/NRSF is implicated in neurogenesis and transcriptionally regulates a network of genes, overview [Patel 2007]; L-tryptophan + tetrahydrobiopterin + O2 -> 5-hydroxy-L-tryptophan + 4a-hydroxytetrahydrobiopterin (TPH is involved in the biosynthesis of 5-hydroxytryptamine, i.e. serotonin, important neurotransmitters in the brain and involved in regulation of body temperature, blood pressure, endocrine activity, appetite, sexual behavior, movement, emesis, and pain, the enzyme activity plays a role in exercise-induced fatigue, overvieww) [Rhim 2007]; L-tryptophan + tetrahydrobiopterin + O2 -> 5-hydroxy-L-tryptophan + 4a-hydroxytetrahydrobiopterin [Lenicov 2007, Goldberg 2016a]; L-tryptophan + tetrahydrobiopterin + O2 -> 5-hydroxy-L-tryptophan + 4a-hydroxytetrahydrobiopterin (the calcium influx through L-type high voltage-activated calcium channels is essential for the full activation of tryptophan hydroxylase leading to melatonin synthesis in the pineal gland) [Barbosa 2008]; L-tryptophan + tetrahydrobiopterin + O2 -> 5-hydroxy-L-tryptophan + 4a-hydroxytetrahydrobiopterin (the enzyme is responsible for serotonin biosynthesis) [Clark 2008]
Natural substrates and products in Rattus norvegicus: L-tryptophan + tetrahydrobiopterin + O2 -> 5-hydroxy-L-tryptophan + 4a-hydroxytetrahydrobiopterin (TPH is the rate limiting enzyme in serotonin biosynthesis, the enzyme and 5-hydroxytryptamine might be involved in exercise-induced fatigue) [Xu 2008]; L-tryptophan + tetrahydrobiopterin + O2 -> 5-hydroxy-L-tryptophan + 4a-hydroxytetrahydrobiopterin (TPH2 is the rate-limiting enzyme in 5-hydroxytryptamine, i.e. serotonin, biosynthesis in the brain, and is a candidate for participation in a mechanism mediating the antidepressant effect of selective 5-hydroxytryptamine reuptake inhibitors such as fluoxetine, TPH2 gene expression in the midbrain part of the dorsal raphenucleus is implicated in depression and stress response) [Shishkina 2007]; L-tryptophan + tetrahydrobiopterin + O2 -> 5-hydroxy-L-tryptophan + 4a-hydroxytetrahydrobiopterin (isozyme TPH2 is the rate-limiting enzyme in serotonin/5-hydroxytryptamine biosynthesis) [Bonkale 2008]; L-tryptophan + tetrahydrobiopterin + O2 -> 5-hydroxy-L-tryptophan + 4a-hydroxytetrahydrobiopterin (the enzyme is involved in emotional responses) [Saitoh 2007]; chronic treatment with milnacipran or fluvoxamine is effective to improve both the hyperemotional behavior and the loss of TPH-positive cells in olfactory bulbectomized rats, overview [Saitoh 2007]
Substrates and products in Rattus norvegicus: L-tryptophan + tetrahydropteridine + O2 -> 5-hydroxy-L-tryptophan + dihydropteridine + H2O [Kaufman 1987, Koizumi 1984, Nakata 1981, Nakata 1982b, Cash 1985, Joh 1975]; L-phenylalanine + tetrahydropteridine + O2 -> tyrosine + dihydropteridine + H2O (tryptophan hydroxylase form I, 39% of activity with L-tryptophan) [Fujisawa 1987a, Nakata 1982b]; L-tryptophan + 2-amino-4-hydroxy-6-methyl-tetrahydropteridine + O2 <=> ? [Fujisawa 1987a, Nakata 1982b]; L-tryptophan + tetrahydropteridine + O2 -> 5-hydroxy-L-tryptophan + dihydropteridine + H2O (cofactor 2-amino-4-hydroxy-6-methyltetrahydropteridine) [Fujisawa 1987a]; L-tryptophan + (6R)-L-erythro-5,6,7,8-tetrahydrobiopterin + O2 -> 5-hydroxy-L-tryptophan + 4a-hydroxytetrahydrobiopterin (1.3fold activity compared to the human tryptophan hydroxylase 2) [Hong 2007]; L-tryptophan + tetrahydrobiopterin + O2 -> 5-hydroxy-L-tryptophan + 4a-hydroxytetrahydrobiopterin [Scheuch 2007, Malek 2007, Patel 2007, Rhim 2007, Barbosa 2008, Clark 2008, Xu 2008, Shishkina 2007, Bonkale 2008, Saitoh 2007]; L-tryptophan + 6-methyl-tetrahydrobiopterin + O2 -> 5-hydroxy-L-tryptophan + 6-methyl-4a-hydroxytetrahydrobiopterin [Barbosa 2008]
Metals and ions in Rattus norvegicus: Fe2+ (enzyme from pineal gland, stimulation) [Kaufman 1987]; Fe2+ (some brain enzymes are stimulated others not) [Kaufman 1987]; Fe2+ (required for maximal activity) [Fujisawa 1987a]; Fe2+ (0.02 mM, 3.5fold increase in activity) [Nakata 1982b]; Ca2+ (activates TPH2 promoter activity) [Lenicov 2007]; Ca2+ (the calcium influx through L-type high voltage-activated calcium channels is essential for the full activation of tryptophan hydroxylase leading to melatonin synthesis in the pineal gland) [Barbosa 2008]
Activators (+) in Rattus norvegicus: TPH2 is upregulated by dominant-negative RE-1 silencer of transcription, minimum of 4.4fold relative to hypoxanthine-guanine phosphoribosyltransferase, overview [Patel 2007]; Acanthopanax senticosus, as aqueous extracts from fresh stem braks, increases the time to exhaustion by treadmill running and it suppressed the exercise-induced increase of 5-hydroxytryptamine synthesis and TPH expression. Acanthopanax senticosus is effective as caffeine for increasing the exhaustion time in treadmill running and for reducing the exercise-induced increase of 5-hydroxytryptamine synthesis and TPH expression in the dorsal raphe, overview [Rhim 2007]; in differentiated RN46A cells, the TPH2 promoter is induced 2.5fold by ionomycin, similar to its action on TPH2 RNA. By contrast, ionomycin has no effect onTPH2 promoter activity in GH4C1 cells or TPH2-negative L6 myoblasts, overview [Lenicov 2007]; DTT [Barbosa 2008]; the calcium influx through L-type high voltage-activated calcium channels is essential for the full activation of tryptophan hydroxylase leading to melatonin synthesis in the pineal gland [Barbosa 2008]; fluoxetine treatment for 4 and 8 weeks significantly increases basal TPH2 mRNA levels in the midbrain, correlated with the appearance of antidepressant-like effects in the forced swim test, co-induction of TPH2 and the 5-hydroxytryptamine transporter expression, overview [Shishkina 2007]; administration of 3,4-methylenedioxymethamphetamine to rats induces TPH1, but affects serotonin biosynthesis and TPH enzyme activity in dorsal raphe nuclei, and it decreases SERT binding sites in the striatum, nucleus accumbens and cingulate cortex demonstrating a loss of 5-hydroxytryptamine terminals, overview [Bonkale 2008]

References:
[Kaufman 1987] Kaufman, S. Aromatic amino acid hydroxylases (1987), The Enzymes, 3rd Ed. (Boyer, P. D. , ed. ), 18, 217-282.
[Koizumi 1984] Koizumi, S.; Matsushima, Y.; Nagatsu, T.; Linuma, H.; Takeuchi, T.; Umezawa, H. 3,4-Dihydroxystyrene, a novel microbial inhibitor for phenylalanine hydroxylase and other pteridine-dependent monooxygenases (1984), Biochim. Biophys. Acta, 789, 111-118.
[Fujisawa 1987a] Fujisawa, H.; Nakata, H. Tryptophan 5-monooxygenase from rat brain stem (1987), Methods Enzymol., 142, 83-87.
[Hasegawa 1987] Hasegawa, H.; Ichiyama, A. Tryptophan 5-monooxygenase from mouse mastocytoma: high-performance liquid chromatography assay (1987), Methods Enzymol., 142, 88-92.
[Fujisawa 1987b] Fujisawa, H.; Nakata, H. Tryptophan 5-monooxygenase from mouse mastocytoma clone P815 (1987), Methods Enzymol., 142, 93-96.
[Nakata 1981] Nakata, H.; Fujisawa, H. Simple and rapid purification of tryptophan 5-monooxygenase from rabbit brain by affinity chromatography (1981), J. Biochem., 90, 567-569.
[Nakata 1982a] Nakata, H.; Fujisawa, H. Tryptophan 5-monooxygenase from mouse mastocytoma P815. A simple purification and general properties (1982), Eur. J. Biochem., 124, 595-601.
[Nakata 1982b] Nakata, H.; Fujisawa, H. Purification and properties of tryptophan 5-monooxygenase from rat brain-stem (1982), Eur. J. Biochem., 122, 41-47.
[Cash 1985] Cash, C.D.; Vayer, P.; Mandel, P.; Maitre, M. Tryptophan 5-hydroxylase. Rapid purification from whole rat brain and production of a specific antiserum (1985), Eur. J. Biochem., 149, 239-245.
[Joh 1975] Joh, T.H.; Shikimi, T.; Pickel, V.M.; Reis, D.J. Brain tryptophan hydroxylase: purification of, production of antibodies to, and cellular and ultrastructural localization in serotonergic neurons of rat midbrain (1975), Proc. Natl. Acad. Sci. USA, 72, 3575-3579.
[Naoi 1994] Naoi, M.; Maruyama, W.; Takahashi, T.; Ota, M.; Parvez, H. Inhibition of tryptophan hydroxylase by dopamine and the precursor amino acids (1994), Biochem. Pharmacol., 48, 207-211.
[Park 1994] Park, D.H.; Stone, D.M.; Kim, K.S.; Joh, T.H. Characterization of recombinant mouse tryptophan hydroxylase expressed in Escherichia coli (1994), Mol. Cell. Neurosci., 5, 87-93.
[Yohrling 2002] Yohrling, I.G.; Jiang, G.C.; DeJohn, M.M.; Robertson, D.J.; Vrana, K.E.; Cha, J.H. Inhibition of tryptophan hydroxylase activity and decreased 5-HT1A receptor binding in a mouse model of Huntington's disease (2002), J. Neurochem., 82, 1416-1423.
[Khan 2004] Khan, I.A.; Thomas, P. Aroclor 1254 inhibits tryptophan hydroxylase activity in rat brain (2004), Arch. Toxicol., 78, 316-320.
[Herrera 2005] Herrera, R.; Manjarrez, G.; Hernandez, J. Inhibition and kinetic changes of brain tryptophan-5-hydroxylase during insulin-dependent diabetes mellitus in the rat (2005), Nutr. Neurosci., 8, 57-62.
[Walther 2003b] Walther, D.J.; Peter, J.U.; Bashammakh, S.; Hortnagl, H.; Voits, M.; Fink, H.; Bader, M. Synthesis of serotonin by a second tryptophan hydroxylase isoform (2003), Science, 299, 76.
[Zhang 2004] Zhang, X.; Beaulieu, J.M.; Sotnikova, T.D.; Gainetdinov, R.R.; Caron, M.G. Tryptophan hydroxylase-2 controls brain serotonin synthesis (2004), Science, 305, 217.
[Hasegawa 2005] Hasegawa, H.; Ichiyama, A. Distinctive iron requirement of tryptophan 5-monooxygenase: TPH1 requires dissociable ferrous iron (2005), Biochem. Biophys. Res. Commun., 338, 277-284.
[Zhang 2006] Zhang, X.; Beaulieu, J.M.; Gainetdinov, R.R.; Caron, M.G. Functional polymorphisms of the brain serotonin synthesizing enzyme tryptophan hydroxylase-2 (2006), Cell. Mol. Life Sci., 63, 6-11.
[Cervo 2005] Cervo, L.; Canetta, A.; Calcagno, E.; Burbassi, S.; Sacchetti, G.; Caccia, S.; Fracasso, C.; Albani, D.; Forloni, G.; Invernizzi, R.W. Genotype-dependent activity of tryptophan hydroxylase-2 determines the response to citalopram in a mouse model of depression (2005), J. Neurosci., 25, 8165-8172.
[Hong 2007] Hong, K.W.; Sugawara, Y.; Hasegawa, H.; Hayasaka, I.; Hashimoto, R.; Ito, S.; Inoue-Murayama, M. A new gain-of-function allele in chimpanzee tryptophan hydroxylase 2 and the comparison of its enzyme activity with that in humans and rats (2007), Neurosci. Lett., 412, 195-200.
[Izikki 2007] Izikki, M.; Hanoun, N.; Marcos, E.; Savale, L.; Barlier-Mur, A.M.; Saurini, F.; Eddahibi, S.; Hamon, M.; Adnot, S. Tryptophan hydroxylase 1 knockout and tryptophan hydroxylase 2 polymorphism: effects on hypoxic pulmonary hypertension in mice (2007), Am. J. Physiol. Lung Cell. Mol. Physiol., 293, L1045-L1052.
[Niimi 2008] Niimi, K.; Takahashi, E.; Itakura, C. Emotional behavior and expression patterns of tyrosine hydroxylase and tryptophan hydroxylase in senescence-accelerated mouse (SAM) P6 mice (2008), Behav. Brain Res., 188, 329-336.
[Scheuch 2007] Scheuch, K.; Lautenschlager, M.; Grohmann, M.; Stahlberg, S.; Kirchheiner, J.; Zill, P.; Heinz, A.; Walther, D.J.; Priller, J. Characterization of a functional promoter polymorphism of the human tryptophan hydroxylase 2 gene in serotonergic raphe neurons (2007), Biol. Psychiatry, 62, 1288-1294.
[Malek 2007] Malek, Z.S.; Sage, D.; Pevet, P.; Raison, S. Daily rhythm of tryptophan hydroxylase-2 messenger ribonucleic acid within raphe neurons is induced by corticoid daily surge and modulated by enhanced locomotor activity (2007), Endocrinology, 148, 5165-5172.
[Patel 2007] Patel, P.D.; Bochar, D.A.; Turner, D.L.; Meng, F.; Mueller, H.M.; Pontrello, C.G. Regulation of tryptophan hydroxylase-2 gene expression by a bipartite RE-1 silencer of transcription/neuron restrictive silencing factor (REST/NRSF) binding motif (2007), J. Biol. Chem., 282, 26717-26724.
[Rhim 2007] Rhim, Y.T.; Kim, H.; Yoon, S.J.; Kim, S.S.; Chang, H.K.; Lee, T.H.; Lee, H.H.; Shin, M.C.; Shin, M.S.; Kim, C.J. Effect of Acanthopanax senticosus on 5-hydroxytryptamine synthesis and tryptophan hydroxylase expression in the dorsal raphe of exercised rats (2007), J. Ethnopharmacol., 114, 38-43.
[Shi 2008] Shi, Z.C.; Devasagayaraj, A.; Gu, K.; Jin, H.; Marinelli, B.; Samala, L.; Scott, S.; Stouch, T.; Tunoori, A.; Wang, Y.; Zang, Y.; Zhang, C.; Kimball, S.D.; Main, A.J.; Sun, W.; Yang, Q.; Nouraldeen, A.; Yu, X.Q.; Buxton, E.; Patel, S.; Nguyen, N.; Swaffield, J.; Powell, D.R.; Wilson, A.; Liu, Q. Modulation of peripheral serotonin levels by novel tryptophan hydroxylase inhibitors for the potential treatment of functional gastrointestinal disorders (2008), J. Med. Chem., 51, 3684-3687.
[Calcagno 2007] Calcagno, E.; Canetta, A.; Guzzetti, S.; Cervo, L.; Invernizzi, R.W. Strain differences in basal and post-citalopram extracellular 5-HT in the mouse medial prefrontal cortex and dorsal hippocampus: relation with tryptophan hydroxylase-2 activity (2007), J. Neurochem., 103, 1111-1120.
[Lenicov 2007] Lenicov, F.R.; Lemonde, S.; Czesak, M.; Mosher, T.M.; Albert, P.R. Cell-type specific induction of tryptophan hydroxylase-2 transcription by calcium mobilization (2007), J. Neurochem., 103, 2047-2057.
[Liu 2008] Liu, Q.; Yang, Q.; Sun, W.; Vogel, P.; Heydorn, W.; Yu, X.Q.; Hu, Z.; Yu, W.; Jonas, B.; Pineda, R.; Calderon-Gay, V.; Germann, M.; ONeill, E.; Brommage, R.; Cullinan, E.; Platt, K.; Wilson, A.; Powell, D.; Sands, A.; Zambrowicz, B.; Shi, Z.C. Discovery and characterization of novel tryptophan hydroxylase inhibitors that selectively inhibit serotonin synthesis in the gastrointestinal tract (2008), J. Pharmacol. Exp. Ther., 325, 47-55.
[Barbosa 2008] Barbosa, R.; Scialfa, J.H.; Terra, I.M.; Cipolla-Neto, J.; Simonneaux, V.; Afeche, S.C. Tryptophan hydroxylase is modulated by L-type calcium channels in the rat pineal gland (2008), Life Sci., 82, 529-535.
[Peter 2007] Peter, J.; Alenina, N.; Bader, M.; Walther, D.J. Development of antithrombotic miniribozymes that target peripheral tryptophan hydroxylase (2007), Mol. Cell. Biochem., 295, 205-215.
[Nakamura 2007] Nakamura, K.; Hasegawa, H. Developmental role of tryptophan hydroxylase in the nervous system (2007), Mol. Neurobiol., 35, 45-54.
[Clark 2008] Clark, J.A.; Flick, R.B.; Pai, L.Y.; Szalayova, I.; Key, S.; Conley, R.K.; Deutch, A.Y.; Hutson, P.H.; Mezey, E. Glucocorticoid modulation of tryptophan hydroxylase-2 protein in raphe nuclei and 5-hydroxytryptophan concentrations in frontal cortex of C57/Bl6 mice (2008), Mol. Psychiatry, 13, 498-506.
[Xu 2008] Xu, C.X.; Liu, H.T.; Wang, J. Changes of 5-hydroxytryptamine and tryptophan hydroxylase expression in the ventral horn of spinal cord (2008), Neurosci. Bull., 24, 29-33.
[Shishkina 2007] Shishkina, G.T.; Kalinina, T.S.; Dygalo, N.N. Up-regulation of tryptophan hydroxylase-2 mRNA in the rat brain by chronic fluoxetine treatment correlates with its antidepressant effect (2007), Neuroscience, 150, 404-412.
[Bonkale 2008] Bonkale, W.L.; Austin, M.C. 3,4-Methylenedioxymethamphetamine induces differential regulation of tryptophan hydroxylase 2 protein and mRNA levels in the rat dorsal raphe nucleus (2008), Neuroscience, 155, 270-276.
[Saitoh 2007] Saitoh, A.; Yamaguchi, K.; Tatsumi, Y.; Murasawa, H.; Nakatani, A.; Hirose, N.; Yamada, M.; Yamada, M.; Kamei, J. Effects of milnacipran and fluvoxamine on hyperemotional behaviors and the loss of tryptophan hydroxylase-positive cells in olfactory bulbectomized rats (2007), Psychopharmacology, 191, 857-865.
[Kulikov 2007] Kulikov, A.V.; Osipova, D.V.; Popova, N.K. The C1473G polymorphism in gene tph2 is the main factor mediating the genetically defined variability of tryptophan hydroxylase-2 activity in the mouse brain (2007), Russ. J. Genet., 43, 1408-1412.
[Jin 2009] Jin, H.; Cianchetta, G.; Devasagayaraj, A.; Gu, K.; Marinelli, B.; Samala, L.; Scott, S.; Stouch, T.; Tunoori, A.; Wang, Y.; Zang, Y.; Zhang, C.; David Kimball, S.; Main, A.J.; Ding, Z.M.; Sun, W.; Yang, Q.; Yu, X.Q.; Powell, D.R.; Wilson, A.; Liu, Q.; Shi, Z.C. Substituted 3-(4-(1,3,5-triazin-2-yl)-phenyl)-2-aminopropanoic acids as novel tryptophan hydroxylase inhibitors (2009), Bioorg. Med. Chem. Lett., 19, 5229-5232.
[Heydendael 2009] Heydendael, W.; Jacobson, L. Glucocorticoid status affects antidepressant regulation of locus coeruleus tyrosine hydroxylase and dorsal raphe tryptophan hydroxylase gene expression (2009), Brain Res., 1288, 69-78.
[Kuhn 2011] Kuhn, D.M.; Sykes, C.E.; Geddes, T.J.; Jaunarajs, K.L.; Bishop, C. Tryptophan hydroxylase 2 aggregates through disulfide cross-linking upon oxidation: possible link to serotonin deficits and non-motor symptoms in Parkinsons disease (2011), J. Neurochem., 116, 426-437.
[Matthes 2010] Matthes, S.; Mosienko, V.; Bashammakh, S.; Alenina, N.; Bader, M. Tryptophan hydroxylase as novel target for the treatment of depressive disorders (2010), Pharmacology, 85, 95-109.
[Nowak 2012] Nowak, E.C.; de Vries, V.C.; Wasiuk, A.; Ahonen, C.; Bennett, K.A.; Le Mercier, I.; Ha, D.G.; Noelle, R.J. Tryptophan hydroxylase-1 regulates immune tolerance and inflammation (2012), J. Exp. Med., 209, 2127-2135.
[Laurent 2017] Laurent, L.; Deroy, K.; St-Pierre, J.; Cote, F.; Sanderson, J.T.; Vaillancourt, C. Human placenta expresses both peripheral and neuronal isoform of tryptophan hydroxylase (2017), Biochimie, 140, 159-165 .
[Goldberg 2016a] Goldberg, D.R.; De Lombaert, S.; Aiello, R.; Bourassa, P.; Barucci, N.; Zhang, Q.; Paralkar, P.; Valentine, J.; Zavadoski, W. Discovery of spirocyclic proline tryptophan hydroxylase-1 inhibitors (2016), Bioorg. Med. Chem. Lett., 26, 1124-1129 .
[Iida 2015] Iida, H.; Ogihara, T.; Min, M.K.; Hara, A.; Kim, Y.G.; Fujimaki, K.; Tamaki, M.; Fujitani, Y.; Kim, H.; Watada, H. Expression mechanism of tryptophan hydroxylase 1 in mouse islets during pregnancy (2015), J. Mol. Endocrinol., 55, 41-53 .